A mathematical model

Component R
  d(R)/dtime = kom * O + kim * RI - (ko * Ca^2 * R + ki * Ca * R)
Component O
  d(O)/dtime = kim * I + ko * Ca^2 * R - (kom * O + ki * Ca * O)
Component I
  d(I)/dtime = ki * Ca * O + ko * Ca^2 * RI - (kim * I + kom * I)
Component RI
  d(RI)/dtime = ki * Ca * R + kom * I - (kim * RI + ko * Ca^2 * RI)
Component reaction_constants
  values: Ca = 0.0001 millimolar, ki = 0.5 second order rate constant, ko = 35 third order rate constant, kim = 0.005 first order rate constant, kom = 0.06 first order rate constant

This is Ryanodine Receptor Gating Kinetics in Cardiac Muscle (CellML model).

Publication: PMID 10051521

In cardiac muscle, release of activator calcium from the sarcoplasmic reticulum occurs by calcium-induced calcium release through ryanodine receptors (RyRs). In their 1999 paper, Michael D. Stern et al represented the ryanodine receptor with a phenomenological four-state gating scheme, with channel opening resulting from simultaneous binding of two Ca2+ ions, and either calcium-dependent or activation-linked inactivation (see below).
The complete original paper reference is cited below:
Local Control Models of Cardiac Excitation-Contraction Coupling A Possible Role for Allosteric Interactions between Ryanodine Receptors , Michael D. Stern, Long-Sheng Song, Heping Cheng, James S.K. Sham, Huang Tian Yang, Kenneth R. Boheler and Eduardo Rios, 1999, The Journal Of General Physiology , 113, 469-489. (Full text and PDF versions of the article are available to subscribers on the JGP website.) PubMed ID: 10051521
The raw CellML description of the kinetic model of cardiac ryanodine receptor gating can be downloaded in various formats as described in .